Equation: prephenate + H(+) = 3-phenylpyruvate + CO2 + H2O
Left side:
- prephenate [(1s,4s)-prephenate(2−)]: CHEBI:29934; formula C10H8O6, charge -2; SMILES O=C([O-])C(=O)C[C@]1(C(=O)[O-])C=C[C@@H](O)C=C1
- H(+) [hydron]: CHEBI:15378; formula H, charge 1; SMILES [H+]
Right side:
- 3-phenylpyruvate [keto-phenylpyruvate]: CHEBI:18005; formula C9H7O3, charge -1; SMILES O=C([O-])C(=O)Cc1ccccc1
- CO2 [carbon dioxide]: CHEBI:16526; formula CO2, charge 0; SMILES O=C=O
- H2O [water]: CHEBI:15377; formula H2O, charge 0; SMILES O
Reaction SMILES (left to right): [H][C@]1(O)C=C[C@@](CC(=O)C(=O)[O-])(C(=O)[O-])C=C1.[H+]>>O=C([O-])C(=O)CC1=CC=CC=C1.O=C=O.[H]O[H]
Status: approved, chemically balanced.

Enzymes curated in Swiss-Prot (45 proteins, 41 organisms):
- Arabidopsis thaliana (Mouse-ear cress): ADT1 (Q9SA96; physiological direction left-to-right; experimental; PMID:17726025); ADT6 (Q9SGD6; physiological direction left-to-right; experimental; PMID:17726025); ADT2 (Q9SSE7; physiological direction left-to-right; experimental; PMID:17726025)
- Escherichia coli (strain K12): pheA (P0A9J8; experimental; PMID:4261395)
- Mycobacterium tuberculosis (strain ATCC 25618 / H37Rv): pheA (P9WIC3; experimental; PMID:15753077)
- Petunia hybrida (Petunia): ADT2 (D3U716; physiological direction left-to-right; experimental; PMID:20215586); ADT3 (D3U717; physiological direction left-to-right; experimental; PMID:20215586)
- Stutzerimonas stutzeri (Pseudomonas stutzeri): pheA (P27603; experimental; PMID:1919506)
- Amycolatopsis methanolica: pheA (Q44104)
- Aquifex aeolicus (strain VF5): pheA (O67085; by similarity)
- Bacillus subtilis (strain 168): pheA (P21203)
- Buchnera aphidicola subsp. Acyrthosiphon pisum (strain APS) (Acyrthosiphon pisum symbiotic bacterium): pheA (P57472; by similarity)
- Buchnera aphidicola subsp. Baizongia pistaciae (strain Bp): pheA (Q89AE5; by similarity)
- Buchnera aphidicola subsp. Schizaphis graminum (strain Sg): pheA (Q8K9F8; by similarity)
- Corynebacterium glutamicum (strain ATCC 13032 / DSM 20300 / JCM 1318 / BCRC 11384 / CCUG 27702 / LMG 3730 / NBRC 12168 / NCIMB 10025 / NRRL B-2784 / 534): pheA (P10341)
- Enterobacter agglomerans (Erwinia herbicola) (Pantoea agglomerans): pheA (Q02286; by similarity)
- Escherichia coli O157:H7: pheA (P0A9J9; by similarity)
- Haemophilus influenzae (strain ATCC 51907 / DSM 11121 / KW20 / Rd): pheA (P43900; by similarity)
- Komagataeibacter europaeus (Gluconacetobacter europaeus): gqqA (A0A0M0ELU2; curator inference; PMID:34112823)
- Lactococcus lactis subsp. cremoris (strain MG1363): pheA (P43909)
- Lactococcus lactis subsp. lactis (strain IL1403) (Streptococcus lactis): pheA (Q9CEU2)
- Methanocaldococcus jannaschii (strain ATCC 43067 / DSM 2661 / JAL-1 / JCM 10045 / NBRC 100440) (Methanococcus jannaschii): pheA (Q58054)
- Mycobacterium avium (strain 104): pheA (A0Q994)
- Mycobacterium bovis (strain ATCC BAA-935 / AF2122/97): pheA (Q7TVJ6)
- Mycobacterium bovis (strain BCG / Pasteur 1173P2): pheA (A1KQH3)
- Mycobacterium leprae (strain Br4923): pheA (B8ZTU2)
- Mycobacterium leprae (strain TN): pheA (Q9CDC4)
- Mycobacterium marinum (strain ATCC BAA-535 / M): pheA (B2HMM5)
- Mycobacterium sp. (strain JLS): pheA (A3Q7Q1)
- Mycobacterium sp. (strain KMS): pheA (A1UNA3)
- Mycobacterium sp. (strain MCS): pheA (Q1B1U6)
- Mycobacterium tuberculosis (strain ATCC 25177 / H37Ra): pheA (A5U9G7)
- Mycobacterium tuberculosis (strain CDC 1551 / Oshkosh): pheA (P9WIC2)
- Mycobacterium ulcerans (strain Agy99): pheA (A0PX17)
- Mycobacteroides abscessus (strain ATCC 19977 / DSM 44196 / CCUG 20993 / CIP 104536 / JCM 13569 / NCTC 13031 / TMC 1543 / L948) (Mycobacterium abscessus): pheA (B1MEG8)
- Mycolicibacterium gilvum (strain PYR-GCK) (Mycobacterium gilvum (strain PYR-GCK)): pheA (A4T6G3)
- Mycolicibacterium paratuberculosis (strain ATCC BAA-968 / K-10) (Mycobacterium paratuberculosis): pheA (Q745J2)
- Mycolicibacterium smegmatis (strain ATCC 700084 / mc(2)155) (Mycobacterium smegmatis): pheA (A0R643)
- Mycolicibacterium vanbaalenii (strain DSM 7251 / JCM 13017 / BCRC 16820 / KCTC 9966 / NRRL B-24157 / PYR-1) (Mycobacterium vanbaalenii): pheA (A1TGX7)
- Neisseria gonorrhoeae (strain ATCC 700825 / FA 1090): pheA (Q9ZHY3; by similarity)
- Pseudomonas aeruginosa (strain ATCC 15692 / DSM 22644 / CIP 104116 / JCM 14847 / LMG 12228 / 1C / PRS 101 / PAO1): pheC (Q01269); pheA (Q9HZ67; by similarity)
- Saccharomyces cerevisiae (strain ATCC 204508 / S288c) (Baker's yeast): PHA2 (P32452; physiological direction left-to-right; curator inference; PMID:1532796, PMID:6060189)
- Schizosaccharomyces pombe (strain 972 / ATCC 24843) (Fission yeast): pha2 (O14361; by sequence model)
- Shigella flexneri: pheA (P0A9K0; by similarity)

Literature: PMID:14342329, PMID:14323651, PMID:15753077

Enzyme classification: EC 4.2.1.51, prephenate dehydratase
Gene Ontology function: GO:0004664 prephenate dehydratase activity
Cross-references: EcoCyc PREPHENATEDEHYDRAT-RXN; MetaCyc PREPHENATEDEHYDRAT-RXN; KEGG R01373
Rhea entry RHEA:21648.
